Pathway figure: Utility of metabolomics as a tool to inform maize biology
Paper: The utility of metabolomics as a tool to inform maize biology. David B. Medeiros, et al. Plant Commun. 2021 Jul 12;2(4):100187. PMC8299083, F2

Caption: Benzoxazinoid biosynthetic pathway in maizeBenzoxazinoid biosynthesis begins in the chloroplast by the conversion of indole-3-glycerol phosphate (an intermediate of tryptophan biosynthesis) into indole, catalyzed by the indole-3-glycerol phosphate lyase benzoxazinoneless 1 (BX1). A subsequent stepwise introduction of four oxygen atoms by the P450 monooxygenases BX2, BX3, BX4, and BX5 leads to the formation of 2,4-dihydroxy-1,4-benzoxazin-3-one (DIBOA). DIBOA is a substrate for the UDP-glucosyltransferases BX8 and BX9, which convert the toxic compound DIBOA into the stable glucoside (Glc) form DIBOA-Glc. The 2-oxoglutarate-dependent dioxygenase (2ODD) BX6 catalyzes a hydroxylation of DIBOA-Glc at C-7, followed by a methylation of the introduced hydroxyl group catalyzed by the O-methyltransferase BX7, yielding DIMBOA-Glc in the cytosol. An O-methylation reaction catalyzed by a group of three O-methyltransferases (BX10, BX11, and BX12) converts DIMBOA-Glc to 2-hydroxy-4,7-dimethoxy-1,4-benzoxazin-3-one glucoside (HDMBOA-Glc). BX13, a BX6-like 2-ODD, catalyzes the conversion of DIMBOA-Glc to 2,4,7-trihydroxy-8-methoxy-1,4-benzoxazin-3-one glucoside (TRIMBOA-Glc). TRIMBOA-Glc can be O-methylated by BX7 to form 2,4-dihydroxy-7,8-dimethoxy-1,4-benzoxazin-3-one glucoside (DIM2BOA-Glc), which can be further methylated by the O-methyltransferase BX14 to generate 2-hydroxy-4,7,8-trimethoxy-1,4-benzoxazin-3-one glucoside (HDM2BOA-Glc). BX14 can also produce HDMBOA-Glc from DIMBOA-Glc. The benzoxazinoid glucosides (Bx-Glc) are stored in the vacuole, where they are protected from β-glucosidases located in the chloroplast and cell wall. Upon cell disruption (e.g., by herbivory), the Bx-Glc are exposed to the β-glucosidases, which cleave the glucosyl group, generating bioactive aglucons.Abbreviations: ER, endoplasmic reticulum; TRIBOA-Glc, 2,4,7-trihydroxy-1,4-benzoxazin-3-one glucoside.
